Organism: Oryctolagus cuniculus
Source: CORUM 5.0

Subunits:
- Arcn1
- COPA
- COPB1
- COPB2
- COPG1
- COPZ1
- Cope

Complex: Coatomer complex